# Lymphoma, Small Noncleaved-Cell
Organism: Homo sapiens
Source: DisGeNet, disease

Members (22):
- BCL10, BCL2, BCL6, BHMT, CASP10, CBS, CHEK2, CSF2, CSF3, CYP2E1, EPHX1, FPGS, HLA-DRB1, IFNA2, MTHFR, MYC, PRF1, RAD54B, RAD54L, SHMT1, TFRC, TYMS